MNXR169558: reaction in the MetaNetX namespace

Reaction: prostaglandin J2-S-(R)-glutathione = glutathione + prostaglandin J2
Mass and charge balanced.
Compounds:
- prostaglandin J2-S-(R)-glutathione (MNXM163564; chebi:133771), C30H45N3O10S, charge -2, SMILES CCCCC[C@H](O)/C=C/[C@H]1C(=O)C[C@@H](SC[C@H](NC(=O)CC[C@H]([NH3+])C(=O)[O-])C(=O)NCC(=O)[O-])[C@@H]1C/C=C\CCCC(=O)[O-]
- glutathione (MNXM490899; chebi:57925), C10H16N3O6S, charge -1, SMILES [NH3+][C@@H](CCC(=O)N[C@@H](CS)C(=O)NCC(=O)[O-])C(=O)[O-]
- prostaglandin J2 (MNXM7704; chebi:133396), C20H29O4, charge -1, SMILES CCCCC[C@H](O)/C=C/[C@H]1C(=O)C=C[C@@H]1C/C=C\CCCC(=O)[O-]

The same reaction in each source database:
- Rhea 50804: prostaglandin J2 + glutathione = prostaglandin J2-S-(R)-glutathione
